Nair2015 - Interaction between neuromodulators via GPCRs - Effect on cAMP/PKA signaling (D1 Neuron) (BioModels BIOMD0000000635) (part 2 of 3)

Organism: Mus musculus
Publication: PMID 26468202
Annotated as: GO:0004016, GO:0004930, GO:0007212, GO:0090494

Nair2015 - Interaction between neuromodulators via GPCRs - Effect on cAMP/PKA signaling (D1 Neuron)
This model is described in the article:
Sensing Positive versus Negative Reward Signals through Adenylyl Cyclase-Coupled GPCRs in Direct and Indirect Pathway Striatal Medium Spiny Neurons.
Nair AG, Gutierrez-Arenas O, Eriksson O, Vincent P, Hellgren Kotaleski J.
J. Neurosci. 2015 Oct; 35(41): 14017-14030
Abstract:
Transient changes in striatal dopamine (DA) concentration are considered to encode a reward prediction error (RPE) in reinforcement learning tasks. Often, a phasic DA change occurs concomitantly with a dip in striatal acetylcholine (ACh), whereas other neuromodulators, such as adenosine (Adn), change slowly. There are abundant adenylyl cyclase (AC) coupled GPCRs for these neuromodulators in striatal medium spiny neurons (MSNs), which play important roles in plasticity. However, little is known about the interaction between these neuromodulators via GPCRs. The interaction between these transient neuromodulator changes and the effect on cAMP/PKA signaling via Golf- and Gi/o-coupled GPCR are studied here using quantitative kinetic modeling. The simulations suggest that, under basal conditions, cAMP/PKA signaling could be significantly inhibited in D1R+ MSNs via ACh/M4R/Gi/o and an ACh dip is required to gate a subset of D1R/Golf-dependent PKA activation. Furthermore, the interaction between ACh dip and DA peak, via D1R and M4R, is synergistic. In a similar fashion, PKA signaling in D2+ MSNs is under basal inhibition via D2R/Gi/o and a DA dip leads to a PKA increase by disinhibiting A2aR/Golf, but D2+ MSNs could also respond to the DA peak via other intracellular pathways. This study highlights the similarity between the two types of MSNs in terms of high basal AC inhibition by Gi/o and the importance of interactions between Gi/o and Golf signaling, but at the same time predicts differences between them with regard to the sign of RPE responsible for PKA activation.Dopamine transients are considered to carry reward-related signal in reinforcement learning. An increase in dopamine concentration is associated with an unexpected reward or salient stimuli, whereas a decrease is produced by omission of an expected reward. Often dopamine transients are accompanied by other neuromodulatory signals, such as acetylcholine and adenosine. We highlight the importance of interaction between acetylcholine, dopamine, and adenosine signals via adenylyl-cyclase coupled GPCRs in shaping the dopamine-dependent cAMP/PKA signaling in striatal neurons. Specifically, a dopamine peak and an acetylcholine dip must interact, via D1 and M4 receptor, and a dopamine dip must interact with adenosine tone, via D2 and A2a receptor, in direct and indirect pathway neurons, respectively, to have any significant downstream PKA activation.

16. revreaction_16: AC5GaiGTP + GaolfGTP <=> AC5GaolfGTPGaiGTP
   rate = mw26af457f_7462_4410_a392_e0bbb6071ea5 * (mw649b47b3_4c3a_4ac9_ae94_5c38ccf81e39 * mw29ba9e7c_6865_4817_8775_be2dbc29651e * mw8e34c23f_1891_4dc9_8f97_dc2f12a1706c - mwc911f28c_b62f_4269_84ed_d852f6da24f9 * mwd794c746_c826_4ba1_9e09_a9d1e122d925)
   GO:0007193, GO:0007189
17. revreaction_17: AC5CaGaiGTP + GaolfGTP <=> AC5CaGaolfGTPGaiGTP
   rate = mw26af457f_7462_4410_a392_e0bbb6071ea5 * (mw649b47b3_4c3a_4ac9_ae94_5c38ccf81e39 * mwed1b3928_8d78_44d1_aee7_9d11d6437cfc * mw8e34c23f_1891_4dc9_8f97_dc2f12a1706c - mwc911f28c_b62f_4269_84ed_d852f6da24f9 * mw2badefa3_32e8_4b66_9e69_245d9ec74e33)
   GO:0007193, GO:0007189
18. revreaction_18: AC5GaolfGTPGaiGTP + ATP <=> AC5GaolfGTPGaiGTP*ATP
   rate = mw26af457f_7462_4410_a392_e0bbb6071ea5 * (mwb93138ce_a80b_4b26_b927_6b4a00651b64 * mwd794c746_c826_4ba1_9e09_a9d1e122d925 * mw46dccec6_6f0f_40f6_a10c_2f34ae7a005a - mwb494aae2_da19_4ac0_96e2_0dcd9440edc2 * mw0a10f9cb_3f4b_4bfa_ace9_0ecd2bd74b5e)
   GO:0007193, GO:0007189, GO:0005524
19. revreaction_19: ATP + AC5GaiGTP <=> AC5GaiGTP*ATP
   rate = mw26af457f_7462_4410_a392_e0bbb6071ea5 * (mw541807fb_7d9f_4788_9f21_cc62846b5826 * mw46dccec6_6f0f_40f6_a10c_2f34ae7a005a * mw29ba9e7c_6865_4817_8775_be2dbc29651e - mwb494aae2_da19_4ac0_96e2_0dcd9440edc2 * mw2075d2cf_955e_4150_98b8_847103c53845)
   GO:0007193, GO:0005524
20. revreaction_20: AC5GaolfGTP + ATP <=> AC5GaolfGTP*ATP
   rate = mw26af457f_7462_4410_a392_e0bbb6071ea5 * (mw72ceb3da_d538_4f25_8e69_f322eb0b5e57 * mwfe9ed415_d5af_469c_a549_d8981f1eb01f * mw46dccec6_6f0f_40f6_a10c_2f34ae7a005a - mwb494aae2_da19_4ac0_96e2_0dcd9440edc2 * mw166e3335_56c3_41ef_af0f_b583860991c1)
   GO:0007189, GO:0005524
21. revreaction_21: AC5 + ATP <=> AC5*ATP
   rate = mw26af457f_7462_4410_a392_e0bbb6071ea5 * (mw9c2302f8_3d47_4247_a338_a02c53fc5331 * mw724f1afe_8032_40ae_96ca_808ab7b8b943 * mw46dccec6_6f0f_40f6_a10c_2f34ae7a005a - mwb494aae2_da19_4ac0_96e2_0dcd9440edc2 * mw7086a13a_619e_4069_b163_d8a05fc55f42)
   GO:0005524, GO:0008179
22. revreaction_22: AC5Ca + ATP <=> AC5Ca*ATP
   rate = mw26af457f_7462_4410_a392_e0bbb6071ea5 * (mw9510e553_a7fd_4c9a_b284_19b3cc01ae7d * mw7df45520_98cc_4c0b_91a7_c6e7297de98a * mw46dccec6_6f0f_40f6_a10c_2f34ae7a005a - mwb494aae2_da19_4ac0_96e2_0dcd9440edc2 * mw619502c3_e319_4e29_a677_b2b5f74fc2cf)
   GO:0005524, GO:0008179
23. revreaction_23: AC5CaGaolfGTP + ATP <=> AC5CaGaolfGTP*ATP
   rate = mw26af457f_7462_4410_a392_e0bbb6071ea5 * (mwb56b5ab7_47cc_4fbc_b68b_dfdc6be6d7a4 * mw42919ead_5972_4151_85ac_fcc88ca105a6 * mw46dccec6_6f0f_40f6_a10c_2f34ae7a005a - mwb494aae2_da19_4ac0_96e2_0dcd9440edc2 * mwbae3bd11_0ab4_4587_a931_9c5dc5e777ba)
   GO:0007189, GO:0005524
24. revreaction_24: AC5CaGaiGTP + ATP <=> AC5CaGaiGTP*ATP
   rate = mw26af457f_7462_4410_a392_e0bbb6071ea5 * (mwa1bc2233_5bb9_4135_88ed_bb51640faec8 * mwed1b3928_8d78_44d1_aee7_9d11d6437cfc * mw46dccec6_6f0f_40f6_a10c_2f34ae7a005a - mwb494aae2_da19_4ac0_96e2_0dcd9440edc2 * mw56dff932_134c_4d88_a611_daad00623fd0)
   GO:0007193, GO:0005524
25. revreaction_25: AC5CaGaolfGTPGaiGTP + ATP <=> AC5CaGaolfGTPGaiGTP*ATP
   rate = mw26af457f_7462_4410_a392_e0bbb6071ea5 * (mw00f3118f_5d5a_48d0_bcc4_749d5f9dc73a * mw2badefa3_32e8_4b66_9e69_245d9ec74e33 * mw46dccec6_6f0f_40f6_a10c_2f34ae7a005a - mwb494aae2_da19_4ac0_96e2_0dcd9440edc2 * mw07c7392b_8d89_4b94_97c5_59f7e256b6f2)
   GO:0007193, GO:0007189, GO:0005524
26. revreaction_26: GaolfGTP + AC5GaiGTP*ATP <=> AC5GaolfGTPGaiGTP*ATP
   rate = mw26af457f_7462_4410_a392_e0bbb6071ea5 * (mw649b47b3_4c3a_4ac9_ae94_5c38ccf81e39 * mw8e34c23f_1891_4dc9_8f97_dc2f12a1706c * mw2075d2cf_955e_4150_98b8_847103c53845 - mwc911f28c_b62f_4269_84ed_d852f6da24f9 * mw0a10f9cb_3f4b_4bfa_ace9_0ecd2bd74b5e)
   GO:0007193, GO:0007189
27. revreaction_27: GaolfGTP + AC5CaGaiGTP*ATP <=> AC5CaGaolfGTPGaiGTP*ATP
   rate = mw26af457f_7462_4410_a392_e0bbb6071ea5 * (mw649b47b3_4c3a_4ac9_ae94_5c38ccf81e39 * mw8e34c23f_1891_4dc9_8f97_dc2f12a1706c * mw56dff932_134c_4d88_a611_daad00623fd0 - mwc911f28c_b62f_4269_84ed_d852f6da24f9 * mw07c7392b_8d89_4b94_97c5_59f7e256b6f2)
   GO:0007193, GO:0007189
28. revreaction_28: GaolfGTP + AC5*ATP <=> AC5GaolfGTP*ATP
   rate = mw26af457f_7462_4410_a392_e0bbb6071ea5 * (mw0a255671_d9ca_4384_a153_ce17e1111453 * mw8e34c23f_1891_4dc9_8f97_dc2f12a1706c * mw7086a13a_619e_4069_b163_d8a05fc55f42 - mwcd307ee9_33da_4303_9c28_644ad2d1630c * mw166e3335_56c3_41ef_af0f_b583860991c1)
   GO:0007189
29. revreaction_29: GaolfGTP + AC5Ca*ATP <=> AC5CaGaolfGTP*ATP
   rate = mw26af457f_7462_4410_a392_e0bbb6071ea5 * (mw0a255671_d9ca_4384_a153_ce17e1111453 * mw8e34c23f_1891_4dc9_8f97_dc2f12a1706c * mw619502c3_e319_4e29_a677_b2b5f74fc2cf - mwcd307ee9_33da_4303_9c28_644ad2d1630c * mwbae3bd11_0ab4_4587_a931_9c5dc5e777ba)
   GO:0007189
30. revreaction_30: Ca + AC5*ATP <=> AC5Ca*ATP
   rate = mw26af457f_7462_4410_a392_e0bbb6071ea5 * (mwe737a297_e5be_46ed_af75_ccc7428c3977 * mwccd3a17c_e207_4663_9b16_327b78882497 * mw7086a13a_619e_4069_b163_d8a05fc55f42 - mwddcb8d81_9f5a_457e_a54c_a0c1b1f29f0b * mw619502c3_e319_4e29_a677_b2b5f74fc2cf)
   GO:0008179, GO:0005509
31. revreaction_31: AC5*ATP + GaiGTP <=> AC5GaiGTP*ATP
   rate = mw26af457f_7462_4410_a392_e0bbb6071ea5 * (mw1ef56a9a_9d9b_4490_8fcd_53b7e50bf5d6 * mw7086a13a_619e_4069_b163_d8a05fc55f42 * mwa2c44a01_28c9_4dbd_b034_364f9b5b6cc3 - mw6ae3f7a6_bf58_475e_930e_6bf7a79f3761 * mw2075d2cf_955e_4150_98b8_847103c53845)
   GO:0007193
32. revreaction_32: GaiGTP + AC5GaolfGTP*ATP <=> AC5GaolfGTPGaiGTP*ATP
   rate = mw26af457f_7462_4410_a392_e0bbb6071ea5 * (mwc52aebc2_571c_4f96_84ee_0613ae73db89 * mwa2c44a01_28c9_4dbd_b034_364f9b5b6cc3 * mw166e3335_56c3_41ef_af0f_b583860991c1 - mw9330e49a_b214_4807_b614_4241a4a12c43 * mw0a10f9cb_3f4b_4bfa_ace9_0ecd2bd74b5e)
   GO:0007193, GO:0007189
33. revreaction_33: AC5Ca*ATP + GaiGTP <=> AC5CaGaiGTP*ATP
   rate = mw26af457f_7462_4410_a392_e0bbb6071ea5 * (mw1ef56a9a_9d9b_4490_8fcd_53b7e50bf5d6 * mw619502c3_e319_4e29_a677_b2b5f74fc2cf * mwa2c44a01_28c9_4dbd_b034_364f9b5b6cc3 - mw6ae3f7a6_bf58_475e_930e_6bf7a79f3761 * mw56dff932_134c_4d88_a611_daad00623fd0)
   GO:0007193
34. revreaction_34: GaiGTP + AC5CaGaolfGTP*ATP <=> AC5CaGaolfGTPGaiGTP*ATP
   rate = mw26af457f_7462_4410_a392_e0bbb6071ea5 * (mwc52aebc2_571c_4f96_84ee_0613ae73db89 * mwa2c44a01_28c9_4dbd_b034_364f9b5b6cc3 * mwbae3bd11_0ab4_4587_a931_9c5dc5e777ba - mw9330e49a_b214_4807_b614_4241a4a12c43 * mw07c7392b_8d89_4b94_97c5_59f7e256b6f2)
   GO:0007193, GO:0007189
35. revreaction_35: cAMP + PKA <=> PKAcAMP2
   rate = mw26af457f_7462_4410_a392_e0bbb6071ea5 * (mw0a87aca4_d8f3_4058_83d0_7addc7e7b981 * mw1c97b02d_169a_4eb8_bc84_1be57c51a255 * mwc783c5e7_7bc8_425a_9bb6_1f01d463365c - mwf79c6674_0a76_49e2_973d_6677fa109433 * mw74e54eed_0d25_4fb0_b677_1192f238c03b)
   GO:0030552, GO:0051018
36. revreaction_36: cAMP + PKAcAMP2 <=> PKAcAMP4
   rate = mw26af457f_7462_4410_a392_e0bbb6071ea5 * (mw36eae1b1_84f0_42c3_ad0d_d27aa571346d * mw1c97b02d_169a_4eb8_bc84_1be57c51a255 * mw74e54eed_0d25_4fb0_b677_1192f238c03b - mwad5ebb51_1d46_40a7_b8d6_13ba4a466b92 * mwffd5a553_8e03_443d_a67e_0cf39d03f89f)
   GO:0030552, GO:0051018
37. revreaction_37: PKAcAMP4 <=> PKAc + PKAreg
   rate = mw26af457f_7462_4410_a392_e0bbb6071ea5 * (mw8deeabf3_8313_4e28_90be_ded2d2f045f3 * mwffd5a553_8e03_443d_a67e_0cf39d03f89f - mw535609a4_02d1_42d0_ba4b_dce4b2136617 * mw68d3f409_9462_4515_8c07_bc105fa0eaf1 * mwcfcf2e7f_907a_4d25_812f_6c10a7293859)
   Reactome R-MMU-111925
38. revreaction_38: cAMP + PDE4 <=> PDE4*cAMP
   rate = mw26af457f_7462_4410_a392_e0bbb6071ea5 * (mw77fab49b_2ba6_4efe_9342_285f4fd3b7fa * mw1c97b02d_169a_4eb8_bc84_1be57c51a255 * mw219e8fae_a38b_4620_8726_e6bd1829a351 - mw05f4bef4_5e8d_4a92_bb74_cc0bb4c0260e * mwf46d3666_f0f3_4f05_9603_d7e6bb69005e)
   GO:0004115
39. revreaction_39: PDE10 + 2 cAMP <=> PDE10c
   rate = mw26af457f_7462_4410_a392_e0bbb6071ea5 * (mwd1b16e73_4fcb_4e4c_9804_3137259ba749 * mw3d9e6efb_8e12_49c9_a87f_e067914b951d * mw1c97b02d_169a_4eb8_bc84_1be57c51a255^2 - mw36cb62c6_0b3c_4d1b_9001_3b37aa7477e2 * mw1041345b_f015_436c_9eff_98211008aa1c)
   GO:0004115
40. revreaction_40: cAMP + PDE10 <=> PDE10*cAMP
   rate = mw26af457f_7462_4410_a392_e0bbb6071ea5 * (mw0b1ccae3_37fa_4a23_a817_cd8fc458dc79 * mw1c97b02d_169a_4eb8_bc84_1be57c51a255 * mw3d9e6efb_8e12_49c9_a87f_e067914b951d - mw6f753a0e_a7ec_4b4b_bcfc_edb95a3f1296 * mw6e845d87_603e_4463_874d_866f554303df)
   GO:0004115
41. revreaction_41: cAMP + PDE10c <=> PDE10c*cAMP
   rate = mw26af457f_7462_4410_a392_e0bbb6071ea5 * (mw326e0065_b4f6_41ae_b1d0_66092dc5ebb2 * mw1c97b02d_169a_4eb8_bc84_1be57c51a255 * mw1041345b_f015_436c_9eff_98211008aa1c - mwca52f04a_bb5f_4d3f_ba6d_939bbb3895b9 * mw1f3b8982_3b8c_42b6_8b0f_49b037cbda43)
   GO:0004115
42. revreaction_42: CaM + Ca <=> CaMCa2
   rate = mw26af457f_7462_4410_a392_e0bbb6071ea5 * (mw894b221b_266d_4277_ac01_83579ed103e6 * mw4b358131_010c_4545_ac4a_13a6c8bc34c4 * mwccd3a17c_e207_4663_9b16_327b78882497 - mw68039b16_b516_4fba_bedd_d4bbc1a23a02 * mw65a14789_ffcf_4bfd_9d53_d2eb2f4d0896)
   GO:0005516, GO:0005509
43. revreaction_43: Ca + CaMCa2 <=> CaMCa4
   rate = mw26af457f_7462_4410_a392_e0bbb6071ea5 * (mw1cc91fa1_3a8e_456d_a05d_6ddd5df00d00 * mwccd3a17c_e207_4663_9b16_327b78882497 * mw65a14789_ffcf_4bfd_9d53_d2eb2f4d0896 - mweb9b200d_dd29_4618_9e73_cddabb464215 * mw8a4a0733_64dd_4474_9aaf_7d750b27ae5b)
   GO:0005509
44. revreaction_44: PP2B + CaM <=> PP2BCaM
   rate = mw26af457f_7462_4410_a392_e0bbb6071ea5 * (mw5557cb87_d4fa_44ba_b006_e67b44862136 * mw25023179_9334_438e_bf3e_4e850f84406a * mw4b358131_010c_4545_ac4a_13a6c8bc34c4 - mwe7952ed1_96f3_4d0c_8977_b6a2b4f26665 * mwfaf786e2_00b7_4e0c_b164_5aa1f4ef6356)
   GO:0005516, GO:0030346
45. revreaction_45: PP2B + CaMCa4 <=> PP2Bc
   rate = mw26af457f_7462_4410_a392_e0bbb6071ea5 * (mwe2bf9c41_d94e_4ff4_a573_8ac4a12513b0 * mw25023179_9334_438e_bf3e_4e850f84406a * mw8a4a0733_64dd_4474_9aaf_7d750b27ae5b - mw810d8094_3a3e_494e_bd1b_fcd9e8ef1d17 * mw4855b1cd_d7bc_4072_9736_dca30bbe448d)
   GO:0033192, GO:0030346
46. revreaction_46: PKAc + DARPP32 <=> PKAc*D32
   rate = mw26af457f_7462_4410_a392_e0bbb6071ea5 * (mw1db20a7e_3972_4c3a_83c0_c6fcd7c9cb45 * mw68d3f409_9462_4515_8c07_bc105fa0eaf1 * mw24435476_9c30_4878_b26f_4b3c5a0685c6 - mw4e2575eb_3641_422c_b836_d854958d4d1e * mw4179e1ff_9035_4c67_a67c_099e25beb9b0)
   GO:0034236, GO:0008157
47. revreaction_47: PKAc + B56PP2A <=> PKAc*B56PP2A
   rate = mw26af457f_7462_4410_a392_e0bbb6071ea5 * (mw690a2134_fb59_4061_be3b_929335ef629b * mw68d3f409_9462_4515_8c07_bc105fa0eaf1 * mw081c9f7b_011e_440f_971d_d0316d2a1e6c - mwc0a23657_7f6c_4e0d_9f11_06b3ab5126f0 * mwe8cc261d_af39_4e88_8a65_a4994dcea2ff)
   GO:0034236, GO:0051721
48. revreaction_48: D32p34 + PP1 <=> PP1D32p34
   rate = mw26af457f_7462_4410_a392_e0bbb6071ea5 * (mw4a930624_fcc1_4d08_8e24_9a0082418629 * mw2f3e9c55_e57f_416e_b4b1_cc49a26192c0 * mw06380287_79c9_4f85_aed6_fa34e7bcdff1 - mw7419e1e3_b601_44a8_93ff_e5b31995791e * mwc57c3c2e_69d5_4336_aff5_d1f429420df2)
   GO:0008157
49. revreaction_49: CDK5 + DARPP32 <=> CDK5*D32
   rate = mw26af457f_7462_4410_a392_e0bbb6071ea5 * (mw1b9e5266_efac_4696_a213_80f9f83d948a * mw32351ce4_eaaf_4827_8efa_342224548d8a * mw24435476_9c30_4878_b26f_4b3c5a0685c6 - mwa27c20d8_b6ed_4617_a6f6_9af2752d3a33 * mw0130a500_18e9_470f_9fac_70af44dc4a9e)
   GO:0008157, GO:0016310
50. revreaction_50: D32p75 + PKAc <=> PKAcD32p75
   rate = mw26af457f_7462_4410_a392_e0bbb6071ea5 * (mw49e66b9c_64bd_428a_9090_15e4132e9781 * mw1184c368_03fc_435a_9086_dc6ed3067935 * mw68d3f409_9462_4515_8c07_bc105fa0eaf1 - mw2037ae7c_b1dc_4517_a61c_88a1f2bdcd12 * mwb320746f_6a8c_4c8b_ae55_23db454339d8)
   GO:0034236, GO:0019888
51. revreaction_51: B72PP2A + Ca <=> B72PPA2Ca
   rate = mw26af457f_7462_4410_a392_e0bbb6071ea5 * (mw269c014a_6379_44c3_813b_52d8145506e7 * mw522cacf1_5e61_4b95_8742_cf61cb824893 * mwccd3a17c_e207_4663_9b16_327b78882497 - mwc4c3d33d_b2b7_4ab2_a171_1864ea638ec0 * mw3fcd1ec2_a459_49d4_89f7_361e276096d6)
   GO:0005509, GO:0051721
52. revreaction_52: B56PP2Ap + D32p75 <=> B56PP2Ap*D32p75
   rate = mw26af457f_7462_4410_a392_e0bbb6071ea5 * (mwf1c01e00_be7d_4a3b_af91_3dd9ab9cea62 * mw9417144e_14b1_40d9_bd4b_ccd9f4714305 * mw1184c368_03fc_435a_9086_dc6ed3067935 - mw34b74798_bd70_4456_a53b_9e1e46bb9750 * mw3a3e53fb_bbbf_4433_9f75_a12610dbc312)
   GO:0051721, GO:0008157
53. revreaction_53: B72PP2A + D32p75 <=> B72PP2A*D32p75
   rate = mw26af457f_7462_4410_a392_e0bbb6071ea5 * (mw2226fa14_2b95_45a6_8705_4b38073fc5f7 * mw522cacf1_5e61_4b95_8742_cf61cb824893 * mw1184c368_03fc_435a_9086_dc6ed3067935 - mw009f9583_4e96_4672_ab71_0ef4b697aa6f * mw0459271f_3b39_40a4_948f_aed773482cfc)
   GO:0051721, GO:0019888
54. revreaction_54: D32p75 + B72PPA2Ca <=> B72PP2ACa*D32p75
   rate = mw26af457f_7462_4410_a392_e0bbb6071ea5 * (mwc44dc346_a522_4680_b81d_77540364e07c * mw1184c368_03fc_435a_9086_dc6ed3067935 * mw3fcd1ec2_a459_49d4_89f7_361e276096d6 - mw43aa8259_68fc_4f47_ad18_37eaa0a94b5a * mw9bfd7713_4c48_492c_8583_006bf1b54a1b)
   GO:0051721, GO:0019888
55. revreaction_55: D32p34 + PP2Bc <=> PP2Bc*D32p34
   rate = mw26af457f_7462_4410_a392_e0bbb6071ea5 * (mwa390f769_ebf1_4023_8af0_1c00e2a9bf82 * mw2f3e9c55_e57f_416e_b4b1_cc49a26192c0 * mw4855b1cd_d7bc_4072_9736_dca30bbe448d - mw0beb6cc4_36bd_4022_8993_29f981652ebe * mwcf1bb70c_9d0b_4e82_b58a_6f8e73208af9)
   GO:0030346, GO:0019888
56. revreaction_56: PP2BCaM + Ca <=> PP2BCaMCa2
   rate = mw26af457f_7462_4410_a392_e0bbb6071ea5 * (mwd6652286_f31c_4bfd_a885_ed2f2ca149af * mwfaf786e2_00b7_4e0c_b164_5aa1f4ef6356 * mwccd3a17c_e207_4663_9b16_327b78882497 - mwd6fae483_ca98_40de_bed9_5e2302f769f3 * mwd1171b65_ed6c_4413_bf47_5ed80038a7bd)
   GO:0051721, GO:0005509, GO:0033192
57. revreaction_57: PP2BCaMCa2 + Ca <=> PP2Bc
   rate = mw26af457f_7462_4410_a392_e0bbb6071ea5 * (mwfe873584_629a_46c8_aae9_fdacdb9ad266 * mwd1171b65_ed6c_4413_bf47_5ed80038a7bd * mwccd3a17c_e207_4663_9b16_327b78882497 - mwf3c85708_890c_45d1_bcbc_fe90e9ca792f * mw4855b1cd_d7bc_4072_9736_dca30bbe448d)
   GO:0005509, GO:0051721, GO:0033192, GO:0004723
58. revreaction_58: PP2B + CaMCa2 <=> PP2BCaMCa2
   rate = mw26af457f_7462_4410_a392_e0bbb6071ea5 * (mw0d101277_e2ba_402c_9635_f10e690a9313 * mw25023179_9334_438e_bf3e_4e850f84406a * mw65a14789_ffcf_4bfd_9d53_d2eb2f4d0896 - mw3e479c87_36d8_4cda_a0a2_0ee2b658f51a * mwd1171b65_ed6c_4413_bf47_5ed80038a7bd)
   Reactome R-HSA-201783
59. revreaction_59: D32p75 + B56PP2A <=> B56PP2A*D32p75
   rate = mw26af457f_7462_4410_a392_e0bbb6071ea5 * (mwb3fdecfc_6465_4e63_888a_7762f542c790 * mw1184c368_03fc_435a_9086_dc6ed3067935 * mw081c9f7b_011e_440f_971d_d0316d2a1e6c - mw19a820fb_1581_4bf1_9577_9e20f3296159 * mwde741b91_d5bf_44a9_ad45_404d7259d051)
   GO:0051721, GO:0019888
60. revreaction_60: D32p34 + B72PPA2Ca <=> B72PP2ACa*D32p34
   rate = mw26af457f_7462_4410_a392_e0bbb6071ea5 * (mwe79f507b_73c9_4056_ae91_6244dcbc49bb * mw2f3e9c55_e57f_416e_b4b1_cc49a26192c0 * mw3fcd1ec2_a459_49d4_89f7_361e276096d6 - mw26206710_ba98_4010_9e5b_c3aae2ce29ec * mw8825a609_0983_4fb4_a264_e2f7e43d17b3)
   GO:0051721, GO:0019888
61. revreaction_61: D32p34 + B72PP2A <=> B72PP2A*D32p34
   rate = mw26af457f_7462_4410_a392_e0bbb6071ea5 * (mwe79f507b_73c9_4056_ae91_6244dcbc49bb * mw2f3e9c55_e57f_416e_b4b1_cc49a26192c0 * mw522cacf1_5e61_4b95_8742_cf61cb824893 - mw26206710_ba98_4010_9e5b_c3aae2ce29ec * mwa9e7a93f_2393_4220_9ac8_79a02d068dc3)
   GO:0051721, GO:0019888
62. irrevreaction_1: GaolfGTP => GaolfGDP
   rate = mw26af457f_7462_4410_a392_e0bbb6071ea5 * mw5623544e_e7e1_439f_88d3_3b0cbea8ccf5 * mw8e34c23f_1891_4dc9_8f97_dc2f12a1706c
   GO:0003924
63. irrevreaction_2: D1RDAGolf => Gbgolf + D1RDA + GaolfGTP
   rate = mw26af457f_7462_4410_a392_e0bbb6071ea5 * mw0dd72d64_80e1_4f76_a444_fd175dbfab0c * mw6b2f1c44_e0be_4406_bcef_ad5061d519e4
   GO:0001664, GO:0007201
   The second term is now obsolete, but more accurately describes this reaction.
64. irrevreaction_3: GaolfGDP + Gbgolf => Golf
   rate = mw26af457f_7462_4410_a392_e0bbb6071ea5 * mw2f090a45_946b_4587_a3e3_b29f3bb5c6ae * mwfed0682b_39f1_4b09_94e8_c45a51744092 * mwaf471bc1_f98a_4115_b0ee_45c189ea20b5
   GO:0001664, GO:0031681, GO:0001965
65. irrevreaction_4: GaiGTP => GaiGDP
   rate = mw26af457f_7462_4410_a392_e0bbb6071ea5 * mwfcfb91ff_a495_41f9_bdff_fcef779112fd * mwa2c44a01_28c9_4dbd_b034_364f9b5b6cc3
   GO:0003924
66. irrevreaction_5: Gbgi + GaiGDP => Gi
   rate = mw26af457f_7462_4410_a392_e0bbb6071ea5 * mw5175a06e_3927_4993_9242_8f76b0aaf42f * mwb80e4fa1_4849_4ed5_b3b0_3e3025c61ad8 * mw9bcba6bc_9788_4f7f_afb5_1c8f3b33c3d1
   GO:0001664, GO:0001965, GO:0031683
67. irrevreaction_6: M4RAChGi => GaiGTP + M4RACh + Gbgi
   rate = mw26af457f_7462_4410_a392_e0bbb6071ea5 * mwd05b4199_53ad_4807_9a8c_d93ce35be857 * mwe4e36b8e_18b8_4c76_bd46_13614b71da5c
   GO:0001664, GO:0007201
   The second term is now obsolete, but more accurately describes this reaction.
68. irrevreaction_7: AC5GaolfGTP*ATP => cAMP + AC5GaolfGTP
   rate = mw26af457f_7462_4410_a392_e0bbb6071ea5 * mw8186cb1d_66c4_4855_bcbb_82d75173ae8a * mw166e3335_56c3_41ef_af0f_b583860991c1
   Reactome R-MMU-170676
   This identifier may not work in the pathway browser, but works properly when entered into reactome.org search bar.
69. irrevreaction_8: cAMP + AC5GaolfGTP => AC5GaolfGTP*ATP
   rate = mw26af457f_7462_4410_a392_e0bbb6071ea5 * mw789c453f_f13d_467f_8f02_d5a714cda15d * mw1c97b02d_169a_4eb8_bc84_1be57c51a255 * mwfe9ed415_d5af_469c_a549_d8981f1eb01f
   Reactome R-MMU-170676
   This identifier may not work in the pathway browser, but works properly when entered into reactome.org search bar.
70. irrevreaction_9: AC5*ATP => cAMP + AC5
   rate = mw26af457f_7462_4410_a392_e0bbb6071ea5 * mw98b63d59_8744_4e8c_8653_68ae1eb4ad40 * mw7086a13a_619e_4069_b163_d8a05fc55f42
   Reactome R-MMU-111930
71. irrevreaction_10: cAMP + AC5 => AC5*ATP
   rate = mw26af457f_7462_4410_a392_e0bbb6071ea5 * mwaa3af366_350e_4f18_936b_6372dc484f82 * mw1c97b02d_169a_4eb8_bc84_1be57c51a255 * mw724f1afe_8032_40ae_96ca_808ab7b8b943
   Reactome R-MMU-111930
72. irrevreaction_11: AC5GaiGTP*ATP => cAMP + AC5GaiGTP
   rate = mw26af457f_7462_4410_a392_e0bbb6071ea5 * mwe4474191_0c92_406c_a6f5_4a167f541d36 * mw2075d2cf_955e_4150_98b8_847103c53845
   Reactome R-MMU-170676
   This identifier may not work in the pathway browser, but works properly when entered into reactome.org search bar.
73. irrevreaction_12: cAMP + AC5GaiGTP => AC5GaiGTP*ATP
   rate = mw26af457f_7462_4410_a392_e0bbb6071ea5 * mw17d612a2_c9d5_4251_8122_5f037fc630e3 * mw1c97b02d_169a_4eb8_bc84_1be57c51a255 * mw29ba9e7c_6865_4817_8775_be2dbc29651e
   Reactome R-MMU-170676
   This identifier may not work in the pathway browser, but works properly when entered into reactome.org search bar.
74. irrevreaction_13: AC5GaolfGTPGaiGTP*ATP => cAMP + AC5GaolfGTPGaiGTP
   rate = mw26af457f_7462_4410_a392_e0bbb6071ea5 * mw5301f7f5_60df_4eb9_ba3b_81e6519d1cbb * mw0a10f9cb_3f4b_4bfa_ace9_0ecd2bd74b5e
   Reactome R-MMU-170676
   This identifier may not work in the pathway browser, but works properly when entered into reactome.org search bar.
75. irrevreaction_14: cAMP + AC5GaolfGTPGaiGTP => AC5GaolfGTPGaiGTP*ATP
   rate = mw26af457f_7462_4410_a392_e0bbb6071ea5 * mw5f50df8c_48a1_4c29_9e24_cca9a1242ee5 * mw1c97b02d_169a_4eb8_bc84_1be57c51a255 * mwd794c746_c826_4ba1_9e09_a9d1e122d925
   Reactome R-MMU-170676
   This identifier may not work in the pathway browser, but works properly when entered into reactome.org search bar.